Type: phenotype
Organism: Homo sapiens

Curated causal relations that act on it:
Cytoplasmic_Dynein (protein family: DYNC1I1, DYNLL1, DYNC1I2, DYNC1H1, DYNC2H1, DYNLRB2, DYNLL2, DYNLRB1, DYNC1LI1) up-regulates [this phenotype] (indirect).
  Evidence (PMID 16440056): The most abundant cytoplasmic dynein complex, cytoplasmic dynein 1, is involved in functions as diverse as spindle-pole organization and nuclear migration during mitosis, the positioning and functioning of the endoplasmic reticulum, the Golgi apparatus, and the nucleus, and also the minus-end-directed transport of vesicles, including endosomes and lysosomes, along microtubules and retrograde axonal transport in neurons.

KIF5A (Kinesin heavy chain isoform 5A) up-regulates [this phenotype] (indirect).
  Evidence (PMID 9438838; Homo sapiens, neuron): The kinesin superfamily of proteins plays a major role in this complex organelle transport. Kinesin is primarily associated with anterogradely transported membranous organelles in nerve axons. KIF5B and HsuKHC are expressed ubiquitously in many tissues, whereas KIF5A, KIF5C, and HsnKHC are specific to nerve tissue.

KIF5B (Kinesin-1 heavy chain) up-regulates [this phenotype] (indirect).
  Evidence (PMID 9438838; Homo sapiens, neuron): The kinesin superfamily of proteins plays a major role in this complex organelle transport. Kinesin is primarily associated with anterogradely transported membranous organelles in nerve axons. KIF5B and HsuKHC are expressed ubiquitously in many tissues, whereas KIF5A, KIF5C, and HsnKHC are specific to nerve tissue.

KIF5C (Kinesin heavy chain isoform 5C) up-regulates [this phenotype] (indirect).
  Evidence (PMID 9438838; Homo sapiens, neuron): The kinesin superfamily of proteins plays a major role in this complex organelle transport. Kinesin is primarily associated with anterogradely transported membranous organelles in nerve axons. KIF5B and HsuKHC are expressed ubiquitously in many tissues, whereas KIF5A, KIF5C, and HsnKHC are specific to nerve tissue.

Regulated entity: Organelle_transport
Identifier: SIGNOR-PH159